MNXR160046: O-antigen group O:57 polymerase yielding a short O antigen length (15 repeat units)

Reaction: Periplasmic O antigen group O:57 polysaccharide with a short chain length (15 repeat units) (MNXM1092378) + 4 undecaprenyl diphosphate (MNXM1364680) = 5 Periplasmic O antigen group O:57 repeat unit on undecaprenyl diphosphate carrier (MNXM1094362)
Not balanced or not checked.
Compounds:
- Periplasmic O antigen group O:57 polysaccharide with a short chain length (15 repeat units) (MNXM1092378; biggM:OA57_ST)
- undecaprenyl diphosphate (MNXM1364680; chebi:53042), C55H92O7P2, charge 0, SMILES CC(C)=CCCC(C)=CCCC(C)=CCCC(C)=CCCC(C)=CCCC(C)=CCCC(C)=CCCC(C)=CCCC(C)=CCCC(C)=CCCC(C)=CCOP(=O)(O)OP(=O)(O)O
- Periplasmic O antigen group O:57 repeat unit on undecaprenyl diphosphate carrier (MNXM1094362; biggM:udcdpgalnac_a1_3_glc_a1_4_rmn_a1_2_rmn_b1_2_glcnac)

The same reaction in each source database:
- BiGG OA57PST (O-antigen group O:57 polymerase yielding a short O antigen length (15 repeat units)): 4 Undecaprenyl diphosphate + Periplasmic O antigen group O:57 polysaccharide with a short chain length (15 repeat units) = 5 Periplasmic O antigen group O:57 repeat unit on undecaprenyl diphosphate carrier
